Unknown MIE leading to reproductive dysfunction via increased HIF-1alpha transcription
Adverse outcome pathway 123, AOP-Wiki. Short name: Unknown MIE leading to reprodl

Events in order:
1. Molecular initiating event: modulation, Unknown [molecular level]
2. Key event: Increased, HIF-1 alpha transcription [cellular level]
3. Key event: Increased, HIF-1 heterodimer [cellular level]
4. Key event: Decreased, Aromatase (Cyp19a1) mRNA [cellular level]
5. Key event: Reduction, 17beta-estradiol synthesis by ovarian granulosa cells [cellular level]
6. Key event: Reduction, Plasma 17beta-estradiol concentrations [organ level]
7. Key event: Reduction, Vitellogenin synthesis in liver [tissue level]
8. Key event: Reduction, Plasma vitellogenin concentrations [organ level]
9. Key event: Reduction, Vitellogenin accumulation into oocytes and oocyte growth/development [cellular level]
10. Adverse outcome: Reduction, Cumulative fecundity and spawning [individual level]
11. Adverse outcome: Decrease, Population growth rate [population level]

Causal links:
- modulation, Unknown -> Increased, HIF-1 alpha transcription (adjacent)
- Increased, HIF-1 alpha transcription -> Increased, HIF-1 heterodimer (adjacent, evidence low, quantitative understanding low)
- Increased, HIF-1 heterodimer -> Decreased, Aromatase (Cyp19a1) mRNA (adjacent, evidence low)
- Decreased, Aromatase (Cyp19a1) mRNA -> Reduction, 17beta-estradiol synthesis by ovarian granulosa cells (adjacent)
- Reduction, 17beta-estradiol synthesis by ovarian granulosa cells -> Reduction, Plasma 17beta-estradiol concentrations (adjacent)
- Reduction, Plasma 17beta-estradiol concentrations -> Reduction, Vitellogenin synthesis in liver (adjacent)
- Reduction, Vitellogenin synthesis in liver -> Reduction, Plasma vitellogenin concentrations (adjacent)
- Reduction, Plasma vitellogenin concentrations -> Reduction, Vitellogenin accumulation into oocytes and oocyte growth/development (adjacent)
- Reduction, Vitellogenin accumulation into oocytes and oocyte growth/development -> Reduction, Cumulative fecundity and spawning (adjacent)
- Reduction, Cumulative fecundity and spawning -> Decrease, Population growth rate (adjacent)

Taxa (evidence): Pimephales promelas
Life stages: Adult, reproductively mature
Sex: Female

Regulatory relevance (Reduction, Cumulative fecundity and spawning):
Cumulative fecundity is the most apical endpoint considered in the OECD 229 Fish Short Term Reproduction Assay. The OECD 229 assay serves as screening assay for endocrine disruption and associated reproductive impairment (OECD 2012). Fecundity is also an important apical endpoint in the Medaka Extended One Generation Reproduction Test (MEOGRT; OECD Test Guideline 240; OECD 2015).
A variety of fish life cycle tests also include cumulative fecundity as an endpoint (OECD 2008).

Regulatory relevance (Decrease, Population growth rate):
Maintenance of sustainable fish and wildlife populations (i.e., adequate to ensure long-term delivery of valued ecosystem services) is a widely accepted regulatory goal upon which risk assessments and risk management decisions are based.